1 reaction in ModelSEED biochemistry, ordered through shared intermediates.

1. NAD + L-Galactonate <=> NADH + H+ + D-Tagaturonate
  RXN0-5229.c, rxn08575; EC 1.1.1.414; dG'0 5.8 +/- 0.4 kcal/mol (eQuilibrator)

The MetaCyc pathway above is L-galactonate degradation.
Classes: Sugar Acid Degradation; Sugar Derivative Degradation; Carboxylate Degradation; Secondary Metabolite Degradation; Degradation/Utilization/Assimilation